rplp2l (ZFIN:ZDB-GENE-070327-2)
Organism: Danio rerio
Type: Gene Ontology causal activity model

Annotated activities:
- rplp2b acts causally upstream of or within chordate embryonic development [mutant phenotype: PMID 17183665]